MNXR178058: zeta-carotene desaturase

Reaction: all-trans-lycopene (MNXM1364638) + Acceptor (MNXM8975) + 2 H2O (WATER) = all-trans-neurosporene (MNXM1370532) + a reduced two electron carrier (MNXM36) + O2 (MNXM735438)
Not balanced or not checked.
EC numbers: 1.14.99.30 (Transferred entry: 1.3.5.6)

The same reaction in each source database:
- ModelSEED rxn27472 (zeta-carotene desaturase; 1.14.99.30-RXN.c; Carotene 7,8-desaturase; Zeta-carotene desaturase; carotene 7,8-desaturase): O2 + Neurosporene + Donor-H2 = 2 H2O + Lycopene + Acceptor
- ModelSEED rxn27473 (zeta-carotene desaturase; 1.14.99.30-RXN.d; Carotene 7,8-desaturase; Zeta-carotene desaturase; carotene 7,8-desaturase): O2 + Neurosporene + Donor-H2 = 2 H2O + Lycopene + Acceptor
